MNXR163828: (9Z,12Z)-octadeca-9,12-dienoyl-[glycerolipid],ferrocytochrome b5:oxygen oxidoreductase (15,16 cis-dehydrogenating)

Reaction: (9Z,12Z,15Z)-octadecatrienoyl-containing glycerolipid (MNXM15936) + 2 Ferricytochrome b5 (MNXM726598) + 2 H2O (WATER) = 2 Ferrocytochrome b5 (MNXM726616) + O2 (MNXM735438) + Linoleoyl-[glycerolipid] (MNXM8846)
Not balanced or not checked.
Compounds:
- (9Z,12Z,15Z)-octadecatrienoyl-containing glycerolipid (MNXM15936; chebi:90078), C18H29O*, charge 0, SMILES [*]C(=O)CCCCCCC/C=C\C/C=C\C/C=C\CC
- Ferricytochrome b5 (MNXM726598; keggC:C00996)
- H2O (WATER; mnx:WATER), H2O, charge 0, SMILES [H]O[H]
- Ferrocytochrome b5 (MNXM726616; keggC:C00999)
- O2 (MNXM735438; chebi:15379), O2, charge 0, SMILES O=O
- Linoleoyl-[glycerolipid] (MNXM8846; keggC:C21529), C18H31O*, charge 0, SMILES [*]C(=O)CCCCCCC/C=C\C/C=C\CCCCC
EC numbers: 1.14.19.25 (acyl-lipid omega-3 desaturase (cytochrome b5))

The same reaction in each source database:
- KEGG R12416 ((9Z,12Z)-octadeca-9,12-dienoyl-[glycerolipid],ferrocytochrome b5:oxygen oxidoreductase (15,16 cis-dehydrogenating)): Linoleoyl-[glycerolipid] + 2 Ferrocytochrome b5 + Oxygen + 2 H+ <=> alpha-Linolenoyl-[glycerolipid] + 2 Ferricytochrome b5 + 2 H2O
